CDK2AP1 (cyclin-dependent kinase 2 associated protein 1)
Signalling relations curated in SPIKE. Organism: Homo sapiens.

- Interacts with: CSNK2B (IP) [PMID 16713569]; CDK2AP2 (IP) [PMID 16189514]; CIAO1 (Y2H) [PMID 17145710]; CDK2 (IP) [PMID 16189514]; AMY1A (Y2H) [PMID 17145710, 17353931]; IGHA1 (Y2H) [PMID 17145710, 17353931]; IGHA2 (Y2H) [PMID 17145710, 17353931]; CDKN2B (IP) [PMID 16189514]